An enzyme

Name of this enzyme: Transferred to 1.8.3.5
EC 4.4.1.18
Class: Lyases > Carbon-sulfur lyases > Carbon-sulfur lyases (only sub-subclass identified to date)

[Comment]
  Transferred entry: prenylcysteine lyase. Now EC 1.8.3.5, prenylcysteine oxidase

[History]
  EC 4.4.1.18 created 2000, deleted 2002
